Curated chemical-gene interactions, Comparative Toxicogenomics Database
Organism: Homo sapiens

Interactions in context:
- COMT protein results in increased methylation of the compound (PMID 19462939)
- the compound inhibits the reaction [COMT protein results in increased methylation of Dopamine] (PMID 19462939)
- CYP2D6 protein results in increased metabolism of and results in decreased methylation of the compound metabolite (PMID 19576971)
- CYP3A4 protein results in increased metabolism of and results in decreased methylation of the compound metabolite (PMID 19576971)

Compound: N-methyl-1-(1,3-benzodioxol-5-yl)-2-butanamine (MeSH C051570)
